# Idrebormilast (USAN)
KEGG drug D12822

Properties
- Formula: C18H22BNO4
- Exact mass: 327.1642
- Mol weight: 327.18

Efficacy
- Anti-inflammatory, Phosphodiesterase IV inhibitor

Targets
- PDE4

Pathways of the targets
- cAMP signaling pathway (hsa04024)
- Parathyroid hormone synthesis, secretion and action (hsa04928)

Classification
- Target-based classification of drugs > Enzymes > Hydrolases (EC3) > Phosphodiesterases > PDE4

Comment
- Topical treatment of atopic dermatitis and plaque psoriasis

Cross-references
- CAS: 2415085-44-6
- PubChem: 497621235
